Organism: Homo sapiens

Ligands in cell-cell communication lists:
1. EPHA1 (Ephrin type-A receptor 1): listed by ConnectomeDB2025, HPMR (via LIANA); most lists have ligand and receptor the other way round; inferred from the human pair; PMID 22568954
2. EPHA2 (Ephrin type-A receptor 2): listed by ConnectomeDB2025, HPMR (via LIANA); most lists have ligand and receptor the other way round; PMID 15777695, 22568954
3. EPHA7 (Ephrin type-A receptor 7): listed by ConnectomeDB2025, HPMR (via LIANA); most lists have ligand and receptor the other way round; inferred from the human pair; PMID 22568954
4. EPHA10 (Ephrin type-A receptor 10): listed by ConnectomeDB2025; most lists have ligand and receptor the other way round; PMID 15777695
5. EPHA3 (Ephrin type-A receptor 3): listed by ConnectomeDB2025; most lists have ligand and receptor the other way round; inferred from the human pair; PMID 22568954
6. EPHA4 (Ephrin type-A receptor 4): listed by ConnectomeDB2025; most lists have ligand and receptor the other way round; inferred from the human pair; PMID 22568954
7. EPHA5 (Ephrin type-A receptor 5): listed by ConnectomeDB2025; most lists have ligand and receptor the other way round; inferred from the human pair; PMID 22568954
8. EPHA6 (Ephrin type-A receptor 6): listed by ConnectomeDB2025; most lists have ligand and receptor the other way round; inferred from the human pair; PMID 22568954
9. EPHA8 (Ephrin type-A receptor 8): listed by ConnectomeDB2025; most lists have ligand and receptor the other way round; inferred from the human pair; PMID 22568954
10. EPHB2 (Ephrin type-B receptor 2): listed by ConnectomeDB2025; inferred from the human pair; PMID 22568954

Receptor: EFNA1
Protein name: Ephrin-A1